Left side:
- a ganglioside GD3 [α-N-acetylneuraminyl-(2→8)-α-N-acetylneuraminyl-(2→3)-β-D-galactosyl-(1→4)-β-D-glucosyl-(1↔1)-ceramide(2−)]: CHEBI:79214; formula C38H59N3O29R2, charge -2; SMILES *C(=O)N[C@@H](CO[C@@H]1O[C@H](CO)[C@@H](O[C@@H]2O[C@H](CO)[C@H](O)[C@H](O[C@]3(C(=O)[O-])C[C@H](O)[C@@H](NC(C)=O)[C@H]([C@H](O)[C@@H](CO)O[C@]4(C(=O)[O-])C[C@H](O)[C@@H](NC(C)=O)[C@H]([C@H](O)[C@H](O)CO)O4)O3)[C@H]2O)[C@H](O)[C@H]1O)[C@@H](*)O
- acetyl-CoA [acetyl-CoA(4−)]: CHEBI:57288; formula C23H34N7O17P3S, charge -4; SMILES CC(=O)SCCNC(=O)CCNC(=O)[C@H](O)C(C)(C)COP(=O)([O-])OP(=O)([O-])OC[C@H]1O[C@@H](n2cnc3c(N)ncnc32)[C@H](O)[C@@H]1OP(=O)([O-])[O-]
Right side:
- a ganglioside Ac-O-7-GD3 [α-N-acetyl-7-O-acetylneuraminosyl-(2→8)-α-N-acetylneuraminosyl-(2→3)-β-D-galactosyl-(1→4)-β-D-glucosyl-(1↔1)-ceramide(2−)]: CHEBI:230456; formula C40H61N3O30R2, charge -2; SMILES [1*][C@@H](O)[C@H](CO[C@@H]1O[C@H](CO)[C@@H](O[C@@H]2O[C@H](CO)[C@H](O)[C@H](O[C@]3(C(=O)[O-])C[C@H](O)[C@@H](NC(C)=O)[C@H]([C@H](O)[C@@H](CO)O[C@]4(C(=O)[O-])C[C@H](O)[C@@H](NC(C)=O)[C@H]([C@H](OC(C)=O)[C@H](O)CO)O4)O3)[C@H]2O)[C@H](O)[C@H]1O)NC([2*])=O
- CoA [coenzyme A(4−)]: CHEBI:57287; formula C21H32N7O16P3S, charge -4; SMILES CC(C)(COP(=O)([O-])OP(=O)([O-])OC[C@H]1O[C@@H](n2cnc3c(N)ncnc32)[C@H](O)[C@@H]1OP(=O)([O-])[O-])[C@@H](O)C(=O)NCCC(=O)NCCS
Reaction SMILES (left to right): *C(=O)N[C@@H](CO[C@@H]1O[C@H](CO)[C@@H](O[C@@H]2O[C@H](CO)[C@H](O)[C@H](O[C@]3(C(=O)[O-])C[C@H](O)[C@@H](NC(C)=O)[C@]([H])([C@H](O)[C@@H](CO)O[C@]4(C(=O)[O-])C[C@H](O)[C@@H](NC(C)=O)[C@]([H])([C@H](O)[C@H](O)CO)O4)O3)[C@H]2O)[C@H](O)[C@H]1O)[C@@H](*)O.CC(=O)SCCNC(=O)CCNC(=O)[C@H](O)C(C)(C)COP(=O)([O-])OP(=O)([O-])OC[C@H]1O[C@@H](N2C=NC3=C2N=CN=C3N)[C@H](O)[C@@H]1OP(=O)([O-])[O-]>>[1*][C@@H](O)[C@H](CO[C@@H]1O[C@H](CO)[C@@H](O[C@@H]2O[C@H](CO)[C@H](O)[C@H](O[C@]3(C(=O)[O-])C[C@H](O)[C@@H](NC(C)=O)[C@]([H])([C@H](O)[C@@H](CO)O[C@]4(C(=O)[O-])C[C@H](O)[C@@H](NC(C)=O)[C@]([H])([C@H](OC(C)=O)[C@H](O)CO)O4)O3)[C@H]2O)[C@H](O)[C@H]1O)NC([2*])=O.CC(C)(COP(=O)([O-])OP(=O)([O-])OC[C@H]1O[C@@H](N2C=NC3=C2N=CN=C3N)[C@H](O)[C@@H]1OP(=O)([O-])[O-])[C@@H](O)C(=O)NCCC(=O)NCCS
Status: approved, chemically balanced.

Literature: PMID:18677580, PMID:20947662

These participants make up RHEA:79495: a ganglioside GD3 + acetyl-CoA = a ganglioside Ac-O-7-GD3 + CoA
General form of 1 reaction(s):
- a ganglioside GD3 (d18:1(4E)) + acetyl-CoA = a ganglioside Ac-O-7-GD3(d18:1(4E)) + CoA (RHEA:79499)
